Reaction: NADH + Oxidized rubredoxin = Reduced rubredoxin + NAD(+)
Not balanced or not checked.

The same reaction in each source database:
- BiGG: H+ + Nicotinamide adenine dinucleotide + Reduced rubredoxin = Nicotinamide adenine dinucleotide - reduced + Oxidized rubredoxin

Names: rubredoxin--NAD(+) reductase; rubredoxin--NAD(P)(+) reductase
EC numbers: 1.18.1.1 (rubredoxin--NAD(+) reductase); 1.18.1.4 (rubredoxin--NAD(P)(+) reductase)
Source identifiers: BiGG RNADRr
MetaNetX MNXR146312
